Organism: Homo sapiens
Category: Drug Action

Compounds and other labels in the diagram
Debrisoquine

Pathway: Debrisoquine Drug Metabolism Action Pathway (PW145590)